Organism: Escherichia coli K-12 MG1655
EC: 3.5.-.-, 3.5.4.4, 1.10.3.-, 2.4.2.1, 2.4.2.28

Protein: Laccase domain protein YfiH (yfiH, b2593, UniProt P33644)